suomilide biosynthetic gene cluster from Nodularia sphaerocarpa UHCC 0038 (MIBiG BGC0002962)

Organism: Nodularia sphaerocarpa UHCC 0038 (NCBI taxon 2761619)
Biosynthetic class: NRPS, Type I
Locus: CP060140.1, positions 4775737-4817300. Evidence linking the locus to the compound: Homology-based prediction [doi:10.1021/acschembio.1c00611]
Annotation: completeness unknown, quality high, entry pending.

Compounds
suomilide: C45H73N7O19S, 1047.4682 Da; class Glycopeptide, Glycopeptidolipid; SMILES CCCCCC(=O)OCC1OC(OC2CC3C(O)C4(C2)OC(=O)NC4C(C(=O)NCCC2=CCN(C(=N)N)C2)N3C(=O)[C@H](NC(=O)C(COS(=O)(=O)O)OC)[C@@H](C)CC)C(OC(=O)CCCCC)C(O)C1O; bioactivity: anticancer at 3.3 micromolar; structure evidence: NMR [doi:10.1021/acschembio.1c00611]; database ids cyanometdb:CyanoMetDB_0674, pubchem:85166302, npatlas:NPA027268

Genes, in cluster order
BDGGKGIB_04024 (ULP74359.1; 456 aa, - strand): MFS transporter. predicted role: transport
suoI (BDGGKGIB_04025, ULP74360.1; 419 aa, - strand): putative glycosyltransferase. predicted role: biosynthetic, additional; domains Glycos_transf_1; EC 2.4.-.-
BDGGKGIB_04026 (ULP74361.1; 277 aa, + strand): aldo-keto reductase. predicted role: biosynthetic, additional; EC 1.1.1.346
suoH4 (BDGGKGIB_04027, ULP74362.1; 327 aa, - strand): isopenicillin N synthase. predicted role: biosynthetic, additional; domains 2OG-FeII_Oxy; EC 1.13.12.19
suoH3 (BDGGKGIB_04028, ULP74363.1; 335 aa, - strand): isopenicillin N synthase. predicted role: biosynthetic, additional; domains 2OG-FeII_Oxy; EC 1.13.12.19
BDGGKGIB_04029 (ULP74364.1; 338 aa, - strand): carbohydrate binding protein
BDGGKGIB_04030 (ULP74365.1; 322 aa, - strand): carbohydrate binding protein
BDGGKGIB_04031 (ULP74366.1; 363 aa, - strand): GDSL lipase
sxtK (BDGGKGIB_04032, ULP74367.1; 54 aa, - strand): SxtK
sxtJ (BDGGKGIB_04033, ULP74368.1; 135 aa, - strand): SxtJ
BDGGKGIB_04034 (ULP74369.1; 612 aa, - strand): decarbamoylnovobiocin carbamoyltransferase. predicted role: biosynthetic, additional; domains Carbam_trans_N; EC 2.1.3.12
BDGGKGIB_04035 (ULP74370.1; 499 aa, - strand): D-alanyl-lipoteichoic acid acyltransferase. EC 2.3.1.-
BDGGKGIB_04036 (ULP74371.1; 374 aa, - strand): hypothetical protein
suoH2 (BDGGKGIB_04037, ULP74372.1; 329 aa, - strand): putative dioxygenase. predicted role: biosynthetic, additional; domains 2OG-FeII_Oxy; EC 1.13.12.19
suoH1 (BDGGKGIB_04038, ULP74373.1; 323 aa, - strand): putative dioxygenase. predicted role: biosynthetic, additional; domains 2OG-FeII_Oxy; EC 1.13.12.19
suoN1 (BDGGKGIB_04039, ULP74374.1; 595 aa, - strand): putative ABC transporter-binding protein. predicted role: transport
BDGGKGIB_04040 (ULP74375.1; 258 aa, - strand): oxidoreductase. predicted role: biosynthetic, additional; domain order PKS_KR; EC 1.1.1.385
suoG (BDGGKGIB_04041, ULP74376.1; 1637 aa, - strand): non-ribosomal peptide synthetase. predicted role: biosynthetic; domain order NRPS-COM_Nterm - Condensation_DCL - AMP-binding - PCP - Condensation_LCL - PCP
suoF (BDGGKGIB_04042, ULP74377.1; 264 aa, - strand): short-chain dehydrogenase/reductase. predicted role: biosynthetic, additional; domain order PKS_KR; EC 1.3.1.-
suoE (BDGGKGIB_04043, ULP74378.1; 235 aa, - strand): NADPH-dependent alkenal double bond reductase. EC 5.3.3.19
suoD (BDGGKGIB_04044, ULP74379.1; 202 aa, - strand): prephenate decarboxylase. EC 4.1.1.100
suoK (BDGGKGIB_04045, ULP74380.1; 351 aa, - strand): putative isopentenyl pyrophosphate isomerase. EC 5.3.3.2
suoC (BDGGKGIB_04046, ULP74381.1; 720 aa, - strand): oxygenase. EC 1.14.12.12
BDGGKGIB_04047 (ULP74382.1; 188 aa, - strand): putative adenylyl-sulfate kinase. EC 2.7.1.25
BDGGKGIB_04049 (46 aa, - strand): hypothetical protein
BDGGKGIB_04050 (ULP74383.1; 274 aa, - strand): hypothetical protein
suoB (BDGGKGIB_04051, ULP74384.1; 2875 aa, - strand): non-ribosomal peptide synthetase. predicted role: biosynthetic; domain order FkbH - PCP - Condensation_LCL - AMP-binding - PCP - Epimerization - TIGR01720 - NRPS-COM_Cterm

References: doi:10.1021/acschembio.1c00611